Pathway figure: Focus on Histone variant H2AX: to be or not to be
Paper: Focus on Histone variant H2AX: to be or not to be. Jingsong Yuan, et al. FEBS Lett. ;584(17):3717-3724. PMC3695482, F2
Candidate Homo sapiens genes, from OCR of the figure and alias matching: RAD50, MRE11, ATM, BRCA1, PALB2, BRCA2, H2AX, XRCC4

Caption: The MRN complex or Ku70/80 heterodimer recognizes and binds directly to broken DNA ends. The MRN complex recruits CtIP and BRCA1/PALB2/BRCA2 to initiate its preferred homologous recombination (HR). At the same time, MRN complex also recruits and activates ATM, which is involved in the initiation a serial of phosphorylation events including γH2AX. As presented in , γH2AX and H2AX-dependent signal transduction events are required for the sustained accumulation of many DNA damage response and repair proteins at DSB sites to facilitate DNA repair processes. If the broken DNA ends are recognized by Ku70/80, it then recruits DNA-PKcs and other NHEJ components to carry out end joining reactions. NHEJ is now suggested to be mediated by two sub-pathways, the lig IV-dependent classic NHEJ pathway (C-NHEJ) and the lig IV-independent alternative end joining pathway (A-NHEJ). It is worth pointing out that the recruitment of MRN complex, 53BP1, and BRCA1 to DSB sites may facilitate NHEJ, especially the A-NHEJ pathway.
